Emergence of Cardiac Glycosides as Potential Drugs: Current and Future Scope for Cancer Therapeutics
Emergence of Cardiac Glycosides as Potential Drugs: Current and Future Scope for Cancer Therapeutics. Ranjith Kumavath, et al. Biomolecules. 2021 Sep;11(9):1275. PMC8465509, F2

Illustrating the inhibition of transcription factors activated in cancer through cardiac glycosides. The binding of CGs on the Na+/K+/ATPase (NKA) channel decreases the NKA pump activity and thus down regulates multiple signal transduction cascades especially targeting the TF proteins involved in the cell growth and cell proliferation by providing signals to the transcription machinery. Dysregulated TF and their targeted therapy through CG are represented in the pathway. The scope of targeting nuclear receptors via CG is an upcoming purview to be studied for therapeutic potential.

Candidate Homo sapiens genes, from OCR of the figure and alias matching: BAX, SRC, MTOR, STAT3, EGFR
